ITGAE: pathway-derived functional interactions
Reactome functional interaction network. Organism: Homo sapiens.

- ITGAE acts on [catalysis, same complex] FYN.
- ITGAE is acted on by [catalysis, same complex, shared input] PTK2, PTK2B.
- ITGAE is functionally linked, without direction, to [same complex, shared input] ACTB, ACTBL2, ACTG1, ACTN1, ACTN2, ACTN4, CAV1, CDH1, COL10A1, COL11A1, COL11A2, COL12A1, COL13A1, COL14A1, COL15A1, COL16A1, COL17A1, COL1A1, COL1A2, COL20A1, COL27A1, COL2A1, COL3A1, COL4A1, COL4A2, COL4A3, COL4A4, COL4A5, COL4A6, COL5A1, COL5A2, COL5A3, COL6A1, COL6A2, COL6A3, COL8A1, COL8A2, COL9A1, COL9A2, COL9A3, CTNNA1, CTNNB1, FLNA, FLNB, FN1, JUP, LAMA1, LAMA2, LAMA3, LAMA4, LAMA5, LAMB1, LAMB2, LAMB3, LAMB4, LAMC1, LAMC2, LAMC3, NTN4, VCL.
- ITGAE is functionally linked, without direction, to [same complex] ITGB1, ITGB2, ITGB4, ITGB5, ITGB6, ITGB7, ITGB8, ITGBL1.
- ITGAE is functionally linked, without direction, to [shared input] LIMS1, PARVA, PARVB.